Enzyme: 5,10-methenyltetrahydromethanopterin hydrogenase
EC 1.12.98.2
Class: Oxidoreductases > Acting on hydrogen as donor > With other, known, physiological acceptors
Systematic name: hydrogen:5,10-methenyltetrahydromethanopterin oxidoreductase
Also called: H2-forming N5,N10-methylenetetrahydromethanopterin dehydrogenase; nonmetal hydrogenase; N5,N10-methenyltetrahydromethanopterin hydrogenase; hydrogen:N5,N10-methenyltetrahydromethanopterin oxidoreductase

[Reaction]
* H2 + 5,10-methenyltetrahydromethanopterin = H+ + 5,10-methylenetetrahydromethanopterin

[Reactions in KEGG]
* 5,10-Methenyltetrahydromethanopterin + Hydrogen <=> 5,10-Methylenetetrahydromethanopterin + H+ (R04455)

[Substrates]
* H2; 5,10-methenyltetrahydromethanopterin

[Products]
* H+; 5,10-methylenetetrahydromethanopterin

[Pathways]
* Methane metabolism (map00680)
* Metabolic pathways (map01100)
* Microbial metabolism in diverse environments (map01120)

[Comment]
* Does not catalyse the reduction of artificial dyes. Does not by itself catalyse a H2/H+ exchange reaction. Does not contain nickel or iron-sulfur clusters.

[Orthologs]
* 5,10-methenyltetrahydromethanopterin hydrogenase (hmd, K13942)

[History]
* EC 1.12.98.2 created 1999 as EC 1.12.99.4, transferred 2002 to EC 1.12.98.2, modified 2004

[References]
* Zirngibl C et al. N5,N10-Methylenetetrahydromethanopterin dehydrogenase from Methanobacterium thermoautotrophicum has hydrogenase activity. FEBS Lett 261:112-116 (1990)
* Klein AR et al. H2-forming N5,N10-methylenetetrahydromethanopterin dehydrogenase: mechanism of H2 formation analyzed using hydrogen isotopes. FEBS Lett 368:203-6 (1995) PMID:7628605
